Caption: Pathway diagram of phosphorylated nucleosides which are key intermediates in glycosylation and cell wall synthesis pathways generating chitin, glucans, and poly-mannosylated (mannoproteins) proteins. Pathway of N-acetyl-glucosamine (GlcNAc) synthesis in cytoplasm from glycolysis, followed by formation of UPD-N-acetyl-glucosamine (UDP-GlcNAc) and its polymerization at the plasma membrane complex (green) to form chitin which is translocated into the periplasmic space. The glucans are synthesized from UDP-glucose in the cytoplasm by polymerization at the plasma membrane to form β-1,3- (blue) and β-1,6-glucan (red), and secreted into the periplasmic space. Poly-mannosylated proteins are processed through the endoplasmic reticulum and Golgi for packing in vesicles that are transported to the plasma membrane to be secreted into the periplasmic space
Paper: Saccharomyces cerevisiae morphological changes and cytokinesis arrest elicited by hypoxia during scale-up for production of therapeutic recombinant proteins. Juan C. Aon, et al. Microb Cell Fact. 2018;17:195. PMC6300885, F7
Pathway figure: Pathway diagram of phosphorylated nucleosides which are key intermediates in glycosylation and cell wall synthesis pathways generating chitin, glucans, and poly-mannosylated (mannoproteins) proteins
